Dexamethasone (part 22 of 23)
Mus musculus, Comparative Toxicogenomics Database, MeSH D003907

- [Dexamethasone co-treated with INS protein co-treated with Pioglitazone] results in increased positive regulation of fat cell differentiation, in 3T3-L1 Cells (PMID 17290005)
- [Dexamethasone co-treated with INS protein co-treated with Ro 41-5253] results in increased positive regulation of fat cell differentiation, in 3T3-L1 Cells (PMID 17290005)
- Diosgenin inhibits the reaction [[Dexamethasone co-treated with 1-Methyl-3-isobutylxanthine co-treated with INS protein] results in increased positive regulation of fat cell differentiation], in 3T3-L1 Cells (PMID 26408789)
- Ethanol inhibits the reaction [[INS protein co-treated with 1-Methyl-3-isobutylxanthine co-treated with Dexamethasone] results in increased positive regulation of fat cell differentiation], in 3T3-L1 Cells (PMID 32171850)
- Fulvestrant inhibits the reaction [Diosgenin inhibits the reaction [[Dexamethasone co-treated with 1-Methyl-3-isobutylxanthine co-treated with INS protein] results in increased positive regulation of fat cell differentiation]], in 3T3-L1 Cells (PMID 26408789)
- GHRL protein inhibits the reaction [[INS protein co-treated with 1-Methyl-3-isobutylxanthine co-treated with Dexamethasone] results in increased positive regulation of fat cell differentiation], in 3T3-L1 Cells (PMID 32171850)
- GW0072 promotes the reaction [[Dexamethasone co-treated with INS protein co-treated with 1-Methyl-3-isobutylxanthine] results in increased positive regulation of fat cell differentiation], in 3T3-L1 Cells (PMID 15273253)
- GW 2331 promotes the reaction [[Dexamethasone co-treated with INS protein co-treated with 1-Methyl-3-isobutylxanthine] results in increased positive regulation of fat cell differentiation], in 3T3-L1 Cells (PMID 15273253)
- [INS protein co-treated with 1-Methyl-3-isobutylxanthine co-treated with Dexamethasone] results in increased positive regulation of fat cell differentiation, in 3T3-L1 Cells (PMID 26944108, 32171850)
- [INS protein co-treated with Dexamethasone co-treated with 1-Methyl-3-isobutylxanthine co-treated with Rosiglitazone] results in increased positive regulation of fat cell differentiation, in 3T3-L1 Cells (PMID 28163246)
- [INS protein co-treated with Dexamethasone co-treated with 1-Methyl-3-isobutylxanthine] results in increased positive regulation of fat cell differentiation, in 3T3-L1 Cells (PMID 28242765, 28595985, 29410257)
- [INS protein co-treated with Dexamethasone co-treated with 1-Methyl-3-isobutylxanthine] results in increased positive regulation of fat cell differentiation, in Bone Marrow, Mesenchymal Stem Cells (PMID 32553695)
- KCNMA1 gene mutant form promotes the reaction [[Dexamethasone co-treated with 1-Methyl-3-isobutylxanthine co-treated with INS protein co-treated with Indomethacin co-treated with Rosiglitazone co-treated with Triiodothyronine] results in increased positive regulation of fat cell differentiation], in 3T3-L1 Cells (PMID 27605626)
- methylparaben promotes the reaction [[1-Methyl-3-isobutylxanthine co-treated with INS protein co-treated with Dexamethasone] results in increased positive regulation of fat cell differentiation], in Mesenchymal Stem Cells, Cell Line, Tumor (PMID 28527915)
- orientin inhibits the reaction [Tetrachlorodibenzodioxin inhibits the reaction [[Dexamethasone co-treated with 1-Methyl-3-isobutylxanthine co-treated with INS protein] results in increased positive regulation of fat cell differentiation]], in 3T3-L1 Cells, Fibroblasts (PMID 32044341)
- pentagalloylglucose inhibits the reaction [[1-Methyl-3-isobutylxanthine co-treated with Dexamethasone co-treated with INS protein] results in increased positive regulation of fat cell differentiation], in 3T3-L1 Cells (PMID 30721698)
- perfluorobutanesulfonic acid promotes the reaction [[1-Methyl-3-isobutylxanthine co-treated with Dexamethasone co-treated with INS protein] results in increased positive regulation of fat cell differentiation], in 3T3-L1 Cells (PMID 30031040)
- Pioglitazone promotes the reaction [[Dexamethasone co-treated with INS protein co-treated with 1-Methyl-3-isobutylxanthine] results in increased positive regulation of fat cell differentiation], in 3T3-L1 Cells (PMID 15273253)
- PPARG protein inhibits the reaction [Diosgenin inhibits the reaction [[Dexamethasone co-treated with 1-Methyl-3-isobutylxanthine co-treated with INS protein] results in increased positive regulation of fat cell differentiation]], in 3T3-L1 Cells (PMID 26408789)
- PPARG protein promotes the reaction [butylparaben promotes the reaction [[1-Methyl-3-isobutylxanthine co-treated with INS protein co-treated with Dexamethasone] results in increased positive regulation of fat cell differentiation]], in Mesenchymal Stem Cells, Cell Line, Tumor (PMID 28527915)
- puag-haad inhibits the reaction [[Dexamethasone co-treated with 1-Methyl-3-isobutylxanthine co-treated with INS protein co-treated with GW 1929] results in increased positive regulation of fat cell differentiation], in Mesenchymal Stem Cells, Cell Line, Tumor (PMID 30577593)
- puag-haad inhibits the reaction [[Dexamethasone co-treated with 1-Methyl-3-isobutylxanthine co-treated with INS protein] results in increased positive regulation of fat cell differentiation], in 3T3-L1 Cells (PMID 30577593)
- Rosiglitazone inhibits the reaction [Diosgenin inhibits the reaction [[Dexamethasone co-treated with 1-Methyl-3-isobutylxanthine co-treated with INS protein] results in increased positive regulation of fat cell differentiation]], in 3T3-L1 Cells (PMID 26408789)
- Rosiglitazone promotes the reaction [[Dexamethasone co-treated with INS protein co-treated with 1-Methyl-3-isobutylxanthine] results in increased positive regulation of fat cell differentiation], in 3T3-L1 Cells (PMID 15273253)
- Rosiglitazone promotes the reaction [[INS protein co-treated with Dexamethasone co-treated with 1-Methyl-3-isobutylxanthine] results in increased positive regulation of fat cell differentiation], in 3T3-L1 Cells (PMID 28595985)
- ST6GAL1 protein inhibits the reaction [[Dexamethasone co-treated with 1-Methyl-3-isobutylxanthine co-treated with INS protein] results in increased positive regulation of fat cell differentiation], in 3T3-L1 Cells (PMID 28031460)
- Tetrachlorodibenzodioxin inhibits the reaction [[Dexamethasone co-treated with 1-Methyl-3-isobutylxanthine co-treated with INS protein] results in increased positive regulation of fat cell differentiation], in 3T3-L1 Cells, Fibroblasts (PMID 32044341)
- triphenyl phosphate promotes the reaction [[INS protein co-treated with Dexamethasone co-treated with 1-Methyl-3-isobutylxanthine co-treated with Rosiglitazone] results in increased positive regulation of fat cell differentiation], in 3T3-L1 Cells (PMID 28163246)
- 2,2',4,4',5-brominated diphenyl ether promotes the reaction [[Dexamethasone co-treated with 1-Methyl-3-isobutylxanthine co-treated with INS protein] results in increased positive regulation of fat cell proliferation], in 3T3-L1 Cells (PMID 30903904)
- [Dexamethasone co-treated with 1-Methyl-3-isobutylxanthine co-treated with INS protein co-treated with Indomethacin] results in increased positive regulation of fat cell proliferation, in 3T3-L1 Cells (PMID 27605626)
- [Dexamethasone co-treated with 1-Methyl-3-isobutylxanthine co-treated with INS protein] results in increased positive regulation of fat cell proliferation, in 3T3-L1 Cells (PMID 30903904)
- paxilline inhibits the reaction [[Dexamethasone co-treated with 1-Methyl-3-isobutylxanthine co-treated with INS protein co-treated with Indomethacin] results in increased positive regulation of fat cell proliferation], in 3T3-L1 Cells (PMID 27605626)
- [Dexamethasone co-treated with diisononyl phthalate] results in increased positive regulation of heart rate, in Tail (PMID 30940551)
- Enalapril inhibits the reaction [[Dexamethasone co-treated with diisononyl phthalate] results in increased positive regulation of heart rate], in Tail (PMID 30940551)
- Dexamethasone inhibits the reaction [Lipopolysaccharides results in increased positive regulation of inflammatory response], in RAW 264.7 Cells (PMID 32738331)
- Dexamethasone results in decreased positive regulation of insulin secretion involved in cellular response to glucose stimulus, in Islets of Langerhans (PMID 25851902)
- [INS protein co-treated with 1-Methyl-3-isobutylxanthine co-treated with Dexamethasone] results in increased positive regulation of intracellular estrogen receptor signaling pathway, in 3T3-L1 Cells (PMID 26944108)
- [Dexamethasone co-treated with 1-Methyl-3-isobutylxanthine co-treated with INS protein co-treated with Indomethacin co-treated with Rosiglitazone co-treated with Triiodothyronine] results in increased positive regulation of large conductance calcium-activated potassium channel activity, in Adipose Tissue, White, Cells, Cultured (PMID 27605626)
- [Dexamethasone co-treated with 1-Methyl-3-isobutylxanthine co-treated with INS protein co-treated with Indomethacin co-treated with Rosiglitazone co-treated with Triiodothyronine] results in increased positive regulation of large conductance calcium-activated potassium channel activity, in 3T3-L1 Cells (PMID 27605626)
- [[Dexamethasone co-treated with 1-Methyl-3-isobutylxanthine co-treated with INS protein co-treated with Indomethacin co-treated with Rosiglitazone co-treated with Triiodothyronine] results in increased positive regulation of large conductance calcium-activated potassium channel activity] which results in increased export of Potassium, in Adipose Tissue, White, Cells, Cultured (PMID 27605626)
- [[Dexamethasone co-treated with 1-Methyl-3-isobutylxanthine co-treated with INS protein co-treated with Indomethacin co-treated with Rosiglitazone co-treated with Triiodothyronine] results in increased positive regulation of large conductance calcium-activated potassium channel activity] which results in increased export of Potassium, in 3T3-L1 Cells (PMID 27605626)
- Ethanol inhibits the reaction [[INS protein co-treated with 1-Methyl-3-isobutylxanthine co-treated with Dexamethasone] results in increased positive regulation of lipid metabolic process], in 3T3-L1 Cells (PMID 32171850)
- Ethanol inhibits the reaction [[[INS protein co-treated with 1-Methyl-3-isobutylxanthine co-treated with Dexamethasone] results in increased positive regulation of lipid metabolic process] which results in decreased secretion of Glycerol], in 3T3-L1 Cells, Extracellular Space (PMID 32171850)
- Ethanol inhibits the reaction [[[INS protein co-treated with 1-Methyl-3-isobutylxanthine co-treated with Dexamethasone] results in increased positive regulation of lipid metabolic process] which results in increased abundance of Triglycerides], in 3T3-L1 Cells, Intracellular Space (PMID 32171850)
- GHRL protein inhibits the reaction [[INS protein co-treated with 1-Methyl-3-isobutylxanthine co-treated with Dexamethasone] results in increased positive regulation of lipid metabolic process], in 3T3-L1 Cells (PMID 32171850)
- GHRL protein inhibits the reaction [[[INS protein co-treated with 1-Methyl-3-isobutylxanthine co-treated with Dexamethasone] results in increased positive regulation of lipid metabolic process] which results in decreased secretion of Glycerol], in 3T3-L1 Cells, Extracellular Space (PMID 32171850)
- GHRL protein inhibits the reaction [[[INS protein co-treated with 1-Methyl-3-isobutylxanthine co-treated with Dexamethasone] results in increased positive regulation of lipid metabolic process] which results in increased abundance of Triglycerides], in 3T3-L1 Cells, Intracellular Space (PMID 32171850)
- [INS protein co-treated with 1-Methyl-3-isobutylxanthine co-treated with Dexamethasone] results in increased positive regulation of lipid metabolic process, in 3T3-L1 Cells (PMID 32171850)
- [[INS protein co-treated with 1-Methyl-3-isobutylxanthine co-treated with Dexamethasone] results in increased positive regulation of lipid metabolic process] which results in decreased secretion of Glycerol, in 3T3-L1 Cells, Extracellular Space (PMID 32171850)
- [[INS protein co-treated with 1-Methyl-3-isobutylxanthine co-treated with Dexamethasone] results in increased positive regulation of lipid metabolic process] which results in increased abundance of Triglycerides, in 3T3-L1 Cells, Intracellular Space (PMID 32171850)
- 4-(3-(2-propyl-3-hydroxy-4-acetyl)phenoxy)propyloxyphenoxy acetic acid promotes the reaction [[Dexamethasone co-treated with INS protein co-treated with 1-Methyl-3-isobutylxanthine] results in increased positive regulation of lipid storage], in 3T3-L1 Cells (PMID 15273253)
- bisphenol A inhibits the reaction [[Dexamethasone co-treated with INS protein co-treated with 1-Methyl-3-isobutylxanthine] results in increased positive regulation of lipid storage], in 3T3-L1 Cells (PMID 30133442)
- boric acid inhibits the reaction [[Dexamethasone co-treated with 1-Methyl-3-isobutylxanthine co-treated with INS protein] results in increased positive regulation of lipid storage], in 3T3-L1 Cells (PMID 28285642)
- boric acid inhibits the reaction [[Dexamethasone co-treated with 1-Methyl-3-isobutylxanthine co-treated with INS protein] results in increased positive regulation of lipid storage], in Induced Pluripotent Stem Cells, Cell Line, Tumor (PMID 28285642)
- boric acid inhibits the reaction [[Dexamethasone co-treated with 1-Methyl-3-isobutylxanthine co-treated with INS protein] results in increased positive regulation of lipid storage], in Adipocytes, Multipotent Stem Cells, Cell Line (PMID 28285642)
- cannabidiolic acid promotes the reaction [[INS protein co-treated with Dexamethasone co-treated with 1-Methyl-3-isobutylxanthine] results in increased positive regulation of lipid storage], in 3T3-L1 Cells (PMID 30611848)
- cannabigerolic acid promotes the reaction [[INS protein co-treated with Dexamethasone co-treated with 1-Methyl-3-isobutylxanthine] results in increased positive regulation of lipid storage], in 3T3-L1 Cells (PMID 30611848)
- cannabigerol promotes the reaction [[INS protein co-treated with Dexamethasone co-treated with 1-Methyl-3-isobutylxanthine] results in increased positive regulation of lipid storage], in 3T3-L1 Cells (PMID 30611848)
- CTNNB1 protein promotes the reaction [boric acid inhibits the reaction [[Dexamethasone co-treated with 1-Methyl-3-isobutylxanthine co-treated with INS protein] results in increased positive regulation of lipid storage]], in 3T3-L1 Cells (PMID 28285642)
- CTNNB1 protein promotes the reaction [sodium pentaborate inhibits the reaction [[Dexamethasone co-treated with 1-Methyl-3-isobutylxanthine co-treated with INS protein] results in increased positive regulation of lipid storage]], in 3T3-L1 Cells (PMID 28285642)
- [Dexamethasone co-treated with 1-Methyl-3-isobutylxanthine co-treated with INS protein co-treated with Indomethacin co-treated with Rosiglitazone co-treated with Triiodothyronine] results in increased positive regulation of lipid storage, in Adipose Tissue, White, Cells, Cultured (PMID 27605626)
- [Dexamethasone co-treated with 1-Methyl-3-isobutylxanthine co-treated with INS protein co-treated with Indomethacin co-treated with Rosiglitazone co-treated with Triiodothyronine] results in increased positive regulation of lipid storage, in 3T3-L1 Cells (PMID 27605626)
- [Dexamethasone co-treated with 1-Methyl-3-isobutylxanthine co-treated with INS protein] results in increased positive regulation of lipid storage, in 3T3-L1 Cells (PMID 27273607, 28031460, 28285642)
- [Dexamethasone co-treated with 1-Methyl-3-isobutylxanthine co-treated with INS protein] results in increased positive regulation of lipid storage, in Induced Pluripotent Stem Cells, Cell Line, Tumor (PMID 28285642)
- [Dexamethasone co-treated with 1-Methyl-3-isobutylxanthine co-treated with INS protein] results in increased positive regulation of lipid storage, in Adipocytes, Multipotent Stem Cells, Cell Line (PMID 28285642)
- [Dexamethasone co-treated with INS protein co-treated with 1-Methyl-3-isobutylxanthine] results in increased positive regulation of lipid storage, in 3T3-L1 Cells (PMID 17290005, 30133442)
- [Dexamethasone co-treated with INS protein co-treated with Pioglitazone] results in increased positive regulation of lipid storage, in 3T3-L1 Cells (PMID 17290005)
- [Dexamethasone co-treated with INS protein co-treated with Ro 41-5253] results in increased positive regulation of lipid storage, in 3T3-L1 Cells (PMID 17290005)
- Diclofenac promotes the reaction [[Dexamethasone co-treated with INS protein co-treated with 1-Methyl-3-isobutylxanthine] results in increased positive regulation of lipid storage], in 3T3-L1 Cells (PMID 15273253)
- GW0072 promotes the reaction [[Dexamethasone co-treated with INS protein co-treated with 1-Methyl-3-isobutylxanthine] results in increased positive regulation of lipid storage], in 3T3-L1 Cells (PMID 15273253)
- GW 2331 promotes the reaction [[Dexamethasone co-treated with INS protein co-treated with 1-Methyl-3-isobutylxanthine] results in increased positive regulation of lipid storage], in 3T3-L1 Cells (PMID 15273253)
- Indomethacin promotes the reaction [[Dexamethasone co-treated with INS protein co-treated with 1-Methyl-3-isobutylxanthine] results in increased positive regulation of lipid storage], in 3T3-L1 Cells (PMID 15273253)
- [INS protein co-treated with Dexamethasone co-treated with 1-Methyl-3-isobutylxanthine] results in increased positive regulation of lipid storage, in 3T3-L1 Cells (PMID 30611848)
- KCNMA1 gene mutant form promotes the reaction [[Dexamethasone co-treated with 1-Methyl-3-isobutylxanthine co-treated with INS protein co-treated with Indomethacin co-treated with Rosiglitazone co-treated with Triiodothyronine] results in increased positive regulation of lipid storage], in Adipose Tissue, White, Cells, Cultured (PMID 27605626)
- KCNMA1 gene mutant form promotes the reaction [[Dexamethasone co-treated with 1-Methyl-3-isobutylxanthine co-treated with INS protein co-treated with Indomethacin co-treated with Rosiglitazone co-treated with Triiodothyronine] results in increased positive regulation of lipid storage], in 3T3-L1 Cells (PMID 27605626)
- Pioglitazone promotes the reaction [[Dexamethasone co-treated with INS protein co-treated with 1-Methyl-3-isobutylxanthine] results in increased positive regulation of lipid storage], in 3T3-L1 Cells (PMID 15273253)
- Rosiglitazone promotes the reaction [[Dexamethasone co-treated with INS protein co-treated with 1-Methyl-3-isobutylxanthine] results in increased positive regulation of lipid storage], in 3T3-L1 Cells (PMID 15273253)
- Rosiglitazone promotes the reaction [[INS protein co-treated with Dexamethasone co-treated with 1-Methyl-3-isobutylxanthine] results in increased positive regulation of lipid storage], in 3T3-L1 Cells (PMID 30611848)
- sodium pentaborate inhibits the reaction [[Dexamethasone co-treated with 1-Methyl-3-isobutylxanthine co-treated with INS protein] results in increased positive regulation of lipid storage], in 3T3-L1 Cells (PMID 28285642)
- sodium pentaborate inhibits the reaction [[Dexamethasone co-treated with 1-Methyl-3-isobutylxanthine co-treated with INS protein] results in increased positive regulation of lipid storage], in Induced Pluripotent Stem Cells, Cell Line, Tumor (PMID 28285642)
- sodium pentaborate inhibits the reaction [[Dexamethasone co-treated with 1-Methyl-3-isobutylxanthine co-treated with INS protein] results in increased positive regulation of lipid storage], in Adipocytes, Multipotent Stem Cells, Cell Line (PMID 28285642)
- ST6GAL1 protein inhibits the reaction [[Dexamethasone co-treated with 1-Methyl-3-isobutylxanthine co-treated with INS protein] results in increased positive regulation of lipid storage], in 3T3-L1 Cells (PMID 28031460)
- [licarin A affects the susceptibility to [INS protein co-treated with 1-Methyl-3-isobutylxanthine co-treated with Dexamethasone]] which results in increased positive regulation of mitochondrial DNA replication, in Mesenchymal Stem Cells, Cell Line, Tumor, Mitochondria (PMID 29288687)
- [Rosiglitazone affects the susceptibility to [INS protein co-treated with 1-Methyl-3-isobutylxanthine co-treated with Dexamethasone]] which results in increased positive regulation of mitochondrial DNA replication, in Mesenchymal Stem Cells, Cell Line, Tumor, Mitochondria (PMID 29288687)
- 2,2',4,4',5-brominated diphenyl ether promotes the reaction [[Dexamethasone co-treated with 1-Methyl-3-isobutylxanthine co-treated with INS protein] results in increased positive regulation of mitotic cell cycle], in 3T3-L1 Cells (PMID 30903904)
- [Dexamethasone co-treated with 1-Methyl-3-isobutylxanthine co-treated with INS protein] results in increased positive regulation of mitotic cell cycle, in 3T3-L1 Cells (PMID 30903904)
- boric acid inhibits the reaction [[Dexamethasone co-treated with 1-Methyl-3-isobutylxanthine co-treated with INS protein] results in increased positive regulation of mitotic cell cycle phase transition], in 3T3-L1 Cells (PMID 28285642)
- [Dexamethasone co-treated with 1-Methyl-3-isobutylxanthine co-treated with INS protein] results in increased positive regulation of mitotic cell cycle phase transition, in 3T3-L1 Cells (PMID 28285642)
- sodium pentaborate inhibits the reaction [[Dexamethasone co-treated with 1-Methyl-3-isobutylxanthine co-treated with INS protein] results in increased positive regulation of mitotic cell cycle phase transition], in 3T3-L1 Cells (PMID 28285642)
- Dexamethasone inhibits the reaction [Uric Acid results in increased positive regulation of monocyte extravasation], in Ascitic Fluid (PMID 29960001)
- Dexamethasone inhibits the reaction [Antigens, Dermatophagoides results in increased positive regulation of mucus secretion], in Lung, Goblet Cells (PMID 31751647)
- Dexamethasone inhibits the reaction [Tetradecanoylphorbol Acetate results in increased positive regulation of neutrophil chemotaxis], in Ear, Neutrophils (PMID 18670081)
- Dexamethasone inhibits the reaction [Lipopolysaccharides results in increased positive regulation of neutrophil extravasation], in Lung (PMID 35616142)
- Dexamethasone inhibits the reaction [Uric Acid results in increased positive regulation of neutrophil extravasation], in Ascitic Fluid (PMID 29960001)
- Dexamethasone inhibits the reaction [lipopolysaccharide, Escherichia coli O111 B4 results in increased positive regulation of NF-kappaB transcription factor activity], in Lung (PMID 25080890)
- Dexamethasone inhibits the reaction [Lipopolysaccharides results in increased positive regulation of nitric oxide biosynthetic process], in Macrophages, Cell Line (PMID 27568862)
- Dexamethasone inhibits the reaction [Lipopolysaccharides results in increased positive regulation of nitric oxide biosynthetic process], in Plasma (PMID 27568862)
- Dexamethasone inhibits the reaction [Lipopolysaccharides results in increased positive regulation of nitric oxide biosynthetic process], in RAW 264.7 Cells (PMID 28906110, 32738331)
- [licarin A affects the susceptibility to [INS protein co-treated with 1-Methyl-3-isobutylxanthine co-treated with Dexamethasone]] which results in increased positive regulation of organelle assembly, in Mesenchymal Stem Cells, Cell Line, Tumor, Mitochondria (PMID 29288687)
- [Rosiglitazone affects the susceptibility to [INS protein co-treated with 1-Methyl-3-isobutylxanthine co-treated with Dexamethasone]] which results in increased positive regulation of organelle assembly, in Mesenchymal Stem Cells, Cell Line, Tumor, Mitochondria (PMID 29288687)
- [Ascorbic Acid co-treated with beta-glycerophosphoric acid co-treated with Dexamethasone] results in increased positive regulation of osteoblast differentiation, in Embryonic Stem Cells, Cell Line (PMID 28189605)
- [Ascorbic Acid co-treated with Dexamethasone co-treated with beta-glycerophosphoric acid] results in increased positive regulation of osteoblast differentiation, in Mesenchymal Stem Cells, Cells, Cultured (PMID 26492236)
- [Ascorbic Acid co-treated with Dexamethasone co-treated with beta-glycerophosphoric acid] results in increased positive regulation of osteoblast differentiation, in Osteoblasts, Cell Line (PMID 26492236)
- cadmium sulfate inhibits the reaction [[Ascorbic Acid co-treated with beta-glycerophosphoric acid co-treated with Dexamethasone] results in increased positive regulation of osteoblast differentiation], in Embryonic Stem Cells, Cell Line (PMID 28189605)
- [Dexamethasone co-treated with beta-glycerophosphoric acid co-treated with Ascorbic Acid] results in increased positive regulation of osteoblast differentiation, in Bone Marrow, Mesenchymal Stem Cells, Cells, Cultured (PMID 31935364)
- N-(oxo-5,6-dihydrophenanthridin-2-yl)-N,N-dimethylacetamide hydrochloride inhibits the reaction [[Ascorbic Acid co-treated with Dexamethasone co-treated with beta-glycerophosphoric acid] results in increased positive regulation of osteoblast differentiation], in Mesenchymal Stem Cells, Cells, Cultured (PMID 26492236)
- N-(oxo-5,6-dihydrophenanthridin-2-yl)-N,N-dimethylacetamide hydrochloride inhibits the reaction [[Ascorbic Acid co-treated with Dexamethasone co-treated with beta-glycerophosphoric acid] results in increased positive regulation of osteoblast differentiation], in Osteoblasts, Cell Line (PMID 26492236)
- [1-Methyl-3-isobutylxanthine co-treated with Dexamethasone co-treated with INS protein] results in increased positive regulation of p38MAPK cascade, in 3T3-L1 Cells (PMID 30721698)
- 4-(4-fluorophenyl)-2-(4-hydroxyphenyl)-5-(4-pyridyl)imidazole inhibits the reaction [[[Dexamethasone co-treated with beta-glycerophosphoric acid co-treated with Ascorbic Acid] co-treated with fasudil] results in increased positive regulation of p38MAPK cascade], in Bone Marrow, Mesenchymal Stem Cells, Cells, Cultured (PMID 31935364)
- [[Dexamethasone co-treated with beta-glycerophosphoric acid co-treated with Ascorbic Acid] co-treated with fasudil] results in increased positive regulation of p38MAPK cascade, in Bone Marrow, Mesenchymal Stem Cells, Cells, Cultured (PMID 31935364)
- Dexamethasone inhibits the reaction [Lipopolysaccharides results in increased positive regulation of p38MAPK cascade], in Aorta (PMID 27568862)
- Dexamethasone inhibits the reaction [Lipopolysaccharides results in increased positive regulation of p38MAPK cascade], in Macrophages, Cell Line (PMID 27568862)
- Dexamethasone inhibits the reaction [Lipopolysaccharides results in increased positive regulation of p38MAPK cascade], in Lung (PMID 35616142)
- pentagalloylglucose inhibits the reaction [[1-Methyl-3-isobutylxanthine co-treated with Dexamethasone co-treated with INS protein] results in increased positive regulation of p38MAPK cascade], in 3T3-L1 Cells (PMID 30721698)
- Dexamethasone inhibits the reaction [Ovalbumin results in increased positive regulation of protein localization to nucleus], in Nasal Mucosa (PMID 36350155)
- Dexamethasone inhibits the reaction [[Ovalbumin results in increased positive regulation of protein localization to nucleus] which affects the localization of RELA protein], in Nasal Mucosa (PMID 36350155)
- Dexamethasone inhibits the reaction [Lipopolysaccharides results in increased positive regulation of reactive oxygen species biosynthetic process], in Macrophages, Cell Line, Mitochondria (PMID 27568862)
- Dexamethasone inhibits the reaction [[bradykinin, des-Arg(9)- binds to and results in increased activity of BDKRB1 protein] which affects positive regulation of relaxation of smooth muscle], in Trachea (PMID 24380835)
- Dexamethasone inhibits the reaction [[KNG1 protein modified form binds to and results in increased activity of BDKRB2 protein] which affects positive regulation of relaxation of smooth muscle], in Trachea (PMID 24380835)
- [1-Methyl-3-isobutylxanthine co-treated with Dexamethasone co-treated with INS protein] results in increased positive regulation of sequestering of triglyceride, in 3T3-L1 Cells (PMID 26820058, 30721698)
- [INS1 protein co-treated with Triiodothyronine co-treated with Dexamethasone co-treated with 1-Methyl-3-isobutylxanthine co-treated with Indomethacin] results in increased positive regulation of sequestering of triglyceride, in Adipose Tissue, White, Stromal Cells, Cells, Cultured (PMID 25761413)
- [INS protein co-treated with 1-Methyl-3-isobutylxanthine co-treated with Dexamethasone] results in increased positive regulation of sequestering of triglyceride, in Mesenchymal Stem Cells, Cell Line, Tumor (PMID 29288687)
- licarin A inhibits the reaction [[INS protein co-treated with 1-Methyl-3-isobutylxanthine co-treated with Dexamethasone] results in increased positive regulation of sequestering of triglyceride], in Mesenchymal Stem Cells, Cell Line, Tumor (PMID 29288687)
- pentagalloylglucose inhibits the reaction [[1-Methyl-3-isobutylxanthine co-treated with Dexamethasone co-treated with INS protein] results in increased positive regulation of sequestering of triglyceride], in 3T3-L1 Cells (PMID 30721698)
- Resveratrol inhibits the reaction [[INS1 protein co-treated with Triiodothyronine co-treated with Dexamethasone co-treated with 1-Methyl-3-isobutylxanthine co-treated with Indomethacin] results in increased positive regulation of sequestering of triglyceride], in Adipose Tissue, White, Stromal Cells, Cells, Cultured (PMID 25761413)
